C2b-C2c:*-S2a:C1b+N2b-C1b+N2b; N2b-N2b:O3a-*:C2b+O1b-C2c+O1b
KEGG reaction class RC02367 (atom-type changes at the reaction centre, the different atoms and the matched atoms)

Substrate-product pairs
- S-(Indolylmethylthiohydroximoyl)-L-cysteine / Indole-3-acetaldoxime N-oxide
- Indole-3-acetaldoxime N-oxide / S-[(E)-N-Hydroxy(indol-3-yl)acetimidoyl]-L-glutathione
- 1-aci-Nitro-omega-(methylthio)alkane / (E)-1-(Glutathione-S-yl)-omega-(methylthio)alkylhydroximate
- S-[(Z)-N-Hydroxy(phenyl)acetimidoyl]-L-glutathione / 1-aci-Nitro-2-phenylethane

Reactions
- Indole-3-acetaldoxime N-oxide + L-Cysteine <=> S-(Indolylmethylthiohydroximoyl)-L-cysteine + H2O (R08608)
- 1-aci-Nitro-omega-(methylthio)alkane + Glutathione <=> (E)-1-(Glutathione-S-yl)-omega-(methylthio)alkylhydroximate + H2O (R11652)
- Indole-3-acetaldoxime N-oxide + Glutathione <=> S-[(E)-N-Hydroxy(indol-3-yl)acetimidoyl]-L-glutathione + H2O (R11736)
- 1-aci-Nitro-2-phenylethane + Glutathione <=> S-[(Z)-N-Hydroxy(phenyl)acetimidoyl]-L-glutathione + H2O (R11739)
